Regulon: ArsR regulon
Organism: Bacillus cereus ATCC 14579
Source: RegPrecise 3
Regulator type: Transcription factor
Regulation mode: repressor
Size: 4 genes in 2 operons
Method: comparative genomics reconstruction; positions are relative to the first gene's start codon
Biological process: Arsenic resistance
Effector: Arsenite; Cadmium, ion (Cd2+); Silver ion, (Ag+)
Regulator family: ArsR
Regulator locus tag: BC3155
Regulog: ArsR - Bacillales

Regulated operons:
- yqcK-arsB-arsC. Site: ATCAAAAAAAATTGAT at -45 (score 6). Genes: yqcK (BC3154): Putative lactoylglutathione lyase; arsB (BC3153): Arsenite efflux transporter; arsC (BC3152): Arsenate reductase (EC 1.20.4.1).
- arsR. Sites: ATCAAAAAAACTTGAT at -93 (score 6); ATCAAAAAAAGTTGAT at -34 (score 5.8). Genes: arsR (BC3155): Transcriptional repressor of arsenical resistance, ArsR family.
